Leucine-rich repeat and calponin homology domain-containing protein
KEGG ortholog K28937
Symbol: LRCH

## Genes in model organisms
Homo sapiens (human): LRCH1, LRCH4, LRCH2, LRCH3
Drosophila melanogaster (fruit fly): Lrch
Rattus norvegicus (rat): Lrch3, Lrch4, Lrch1, Lrch2
